Automatic matches of the figure's words to Homo sapiens gene names (unchecked): BAS, CYP7A1, BAAT
Automatic matches of the figure's words to Mus musculus gene names (unchecked): Bas, Cyp3a11, Cyp2a12, Cyp7a1, Baat, Cyp2c70, Lce1l, Acnat2

Caption: BA and glucose metabolism and gut dysbiosis in Baat −/− mice. Baat gene deletion reduces conjugated bile acids and increases unconjugated BAs dramatically in hepatocytes. Although BA excretion to the gallbladder is reduced due to higher affinity for conjugated BAs of bile salt export pump (BSEP), genes encoding basolateral BA export pumps (multidrug resistance‐associated protein 4 [MRP4] and OSTα/β) and hydroxylating enzymes such as CYP3A11, CYP2C70, and Cyp2A12 are increased in hepatocytes, which helps reduce accumulated unconjugated bile acid toxicity. Due to lower intestinal BA concentration, gut microbiota population is higher, but genus Bilophila, a sulfidogenic bacteria, is significantly less populated. Almost complete absence of TLCA fails to activate the Takeda G protein‐coupled receptor 5 (TGR5) signaling pathway and results in lower glucagon‐like peptide 1 (GLP‐1) level in serum. In addition, lower hepatic N‐acyl taurine levels due to absence of BAAT and lower synthesis of acyl‐CoA: amino acid N‐acyltransferases (ACNATs) lead to impaired glucose‐stimulated insulin secretion along with lower blood GLP‐1. ASBT, apical sodium–bile acid transporter; CDCA, chenodeoxycholic acid; GK, glucokinase; GLUT2, glucose transporter 2; NATs, N‐acyl taurines; NTCP, Na + −taurocholate co‐transporter peptide; OATP, organic anion transporting polypeptide.
Paper: Bile acid conjugation deficiency causes hypercholanemia, hyperphagia, islet dysfunction, and gut dysbiosis in mice. Bandar D. Alrehaili, et al. Hepatol Commun. 2022 Oct;6(10):2765-2780. PMC9512455, F7
Pathway figure: Bile acid conjugation deficiency causes hypercholanemia, hyperphagia, islet dysfunction, and gut dysbiosis in mice
